MNXR156614: EX M01870

Reaction: (GlcNAc)7 (Man)3 (Asn)1 [side 1] = (GlcNAc)7 (Man)3 (Asn)1 [side 2]
Mass and charge balanced. Transport between compartments.
Compounds:
- (GlcNAc)7 (Man)3 (Asn)1 (MNXM1092269; biggM:M01870)

The same reaction in each source database:
- BiGG EX_M01870_e (EX M01870): (GlcNAc)7 (Man)3 (Asn)1 [model boundary] = (GlcNAc)7 (Man)3 (Asn)1 [extracellular]
- BiGG HMR_7330 (HMR 7330): (GlcNAc)7 (Man)3 (Asn)1 [extracellular] = (GlcNAc)7 (Man)3 (Asn)1 [Golgi]
